a (6S)-6-methyl-3-oxooctanoyl-[acp] (cpd48538) in ModelSEED biochemistry

formula C23H40N3O10PR2S, charge 0; SMILES *[NH2+][C@@H](COP(=O)([O-])OCC(C)(C)[C@@H](O)C(=O)NCCC(=O)NCCSC(=O)CC(=O)CC[C@@H](C)CC)C(*)=O

Synonyms: a (6S)-6-methyl-3-oxooctanoyl-[acyl-carrier-protein]

MetaCyc 6-Methyl-3-Oxooctanoyl-ACP

Formed in:
- NADP + a (3R,6S)-3-hydroxy-6-methyloctanoyl-[acp] <=> NADPH + H+ + a (6S)-6-methyl-3-oxooctanoyl-[acp] (rxn57468)
- Malonyl-acyl-carrierprotein- + a (4S)-4-methylhexanoyl-[acp] <=> CO2 + ACP + a (6S)-6-methyl-3-oxooctanoyl-[acp] (rxn58084)